Pathway figure: Production and Function of Endogenous Interleukin-10 in Intestinal Epithelial Cells and Gut Homeostasis
Paper: The Production and Function of Endogenous Interleukin-10 in Intestinal Epithelial Cells and Gut Homeostasis. Huong D. Nguyen, et al. Cell Mol Gastroenterol Hepatol. 2021;12(4):1343-1352. PMC8463866, F1
Text mining of the figure suggests these Homo sapiens genes: FAS, CASP3, CASP8, TNF
Text mining of the figure suggests these Mus musculus genes: Fas, Casp3, Casp8, Fasl, Tnf

Caption: Lamina propria IL-10 impacts the intestinal epithelium. (1) IL-10 supports the maturation and function of differentiated IECs such as Paneth cells and goblet cells while preserving stem cell renewal., , , , (2) IL-10 sustains barrier integrity through regulating intercellular junctions and supports cell repair.,,,, (3) IL-10 exerts antiapoptotic effects on IECs by acting on IEC gene expression and extrinsic apoptosis-inducing factors.,,, (4) IL-10 regulates the inflammatory response by inhibiting chemokine production by IEC and the IFN-γ–induced major histocompatibility complex class (MHC) II expression on IECs. (5) IL-10 upregulates SERT and downregulates fucosylated glycans, which shapes mucosal tolerance to microbes and gut homeostasis. casp, caspase; FasL, Fas ligand; FLIP, Fas-associated death domain IL-1–converting enzyme-like inhibitory protein; Gal-3, galectin-3; MCP-1, monocyte chemoattractant protein-1; Pw1, zinc finger transcription factor; WISP-1, WNT1-inducible-signaling pathway protein 1.
